Pathway figure: Gradient Descent Optimization in Gene Regulatory Pathways
Paper: Gradient Descent Optimization in Gene Regulatory Pathways. Mouli Das, et al. PLoS One. 2010;5(9):e12475. PMC2933224, F5

Caption: The bold white arrows are the pathways inactivated by disrupting ldhA and frdBC, and the bold black arrows are the pathways enhanced by disrupting hycA and over expressing fhlA.
